Drug: Aspirin and dipyridamole
KEGG drug D11615
Also called: Aggrenox (TN)

Properties
Component: Aspirin, Dipyridamole

Efficacy
Platelet aggregation inhibitor

Products
ASPIRIN AND DIPYRIDAMOLE (Dr. Reddy's Laboratories), ASPIRIN AND DIPYRIDAMOLE (NorthStar Rx LLC), ASPIRIN AND DIPYRIDAMOLE (Sandoz), ASPIRIN AND DIPYRIDAMOLE (Slate Run Pharmaceuticals), ASPIRIN AND DIPYRIDAMOLE (Teva Pharmaceuticals USA), ASPIRIN AND DIPYRIDAMOLE EXTENDED RELEASE (Sun Pharmaceutical Industries), ASPIRIN AND EXTENDED - RELEASE DIPYRIDAMOLE CAPSULES, 25 MG / 200 MG (Par Pharmaceutical), ASPIRIN AND EXTENDED-RELEASE DIPYRIDAMOLE (ANI Pharmaceuticals), ASPIRIN AND EXTENDED-RELEASE DIPYRIDAMOLE (Amneal Pharmaceuticals LLC), ASPIRIN AND EXTENDED-RELEASE DIPYRIDAMOLE (AvKARE), ASPIRIN AND EXTENDED-RELEASE DIPYRIDAMOLE (Golden State Medical Supply), ASPIRIN AND EXTENDED-RELEASE DIPYRIDAMOLE (Lannett Company), ASPIRIN-DIPYRIDAMOLE (Cadila Healthcare Limited), ASPIRIN-DIPYRIDAMOLE (Zydus Pharmaceuticals (USA)), ASPRIN AND EXTENDED-RELEASE DIPYRIDAMOLE (Glenmark Pharmaceuticals)

Classification
USP drug classification > Blood Products and Modifiers > Platelet Modifying Agents > Platelet Modifying Agents, Other > Aspirin/ Dipyridamole

Comment
Product: D11615<US>

Cross-references
PubChem: 405226482
